dnah6 (ZFIN:ZDB-GENE-030616-623)
GO-CAM causal activity model. Organism: Danio rerio.

Annotated activities:
- dnah6 acts causally upstream of or within epithelial cilium movement involved in determination of left/right asymmetry [PMID 26918822]
- dnah6 acts causally upstream of or within determination of heart left/right asymmetry [PMID 26918822]